Foramsulfuron: biotransformation pathway (enviPath, EAWAG-SOIL)

Under aerobic conditions foramsulfuron is quite rapidly degraded in soil, with a half-life between 1 and 20 days. The mineralisation to CO2 was mostly low. The evaluation revealed that the degradation of foramsulfuron predominantly proceeded via loss of the formyl group as a biotically induced hydrolysis step to result into the formation of the major (>10%AR) and predominant metabolite AE F130619. AE F130619 was rapidly degraded with a half-life less than seven days. Additionally, abiotic or biotic hydrolysis at the sulfonyl urea bridge resulted in the formation of AE F092944 as a major metabolite besides AE F153745 and trace amounts of metabolite AE F099095 and AE F148003. The half-life of AE F092944 was widely spread between less than 5 days and up to 250 days. AE F153745 was quite rapidly degraded with a half-life less than four days.